Reaction: NAD(P) + 5-chloro-3-oxoadipate = NAD(P)H + 5-chloromaleylacetate
Not balanced or not checked.

The same reaction in each source database:
- MetaCyc: 5-chloro-3-oxoadipate + NAD(P)+ <= 5-chloromaleylacetate + NAD(P)H + H+
- ModelSEED: NAD-P-OR-NOP + 5-chloro-3-oxoadipate = H+ + 5-chloromaleylacetate + NADH-P-OR-NOP

Names: maleylacetate reductase
EC numbers: 1.3.1.32 (maleylacetate reductase)
Source identifiers: MetaCyc RXN-9885, ModelSEED rxn43289
MetaNetX MNXR123053
